Pathway: L-histidine biosynthesis
Organism: Acidovorax sp. (strain JS42)

Class: Amino-acid biosynthesis

Sub-pathway: L-histidine from 5-phospho-alpha-D-ribose 1-diphosphate
Step 1 of 9: ATP phosphoribosyltransferase, gene hisG (Ajs_0759), UniProt A1W428, EC 2.4.2.17
  1-(5-phospho-beta-D-ribosyl)-ATP + diphosphate = 5-phospho-alpha-D-ribose 1-diphosphate + ATP [RHEA:18473]
  Location: Cytoplasm
  Function: Catalyzes the condensation of ATP and 5-phosphoribose 1-diphosphate to form N'-(5'-phosphoribosyl)-ATP (PR-ATP). Has a crucial role in the pathway because the rate of histidine biosynthesis seems to be controlled primarily by regulation of HisG enzymatic activity.
  Evidence for the pathway: by sequence model
Step 1 of 9: ATP phosphoribosyltransferase regulatory subunit, gene hisZ (Ajs_1180), UniProt A1W587
  Location: Cytoplasm
  Function: Required for the first step of histidine biosynthesis. May allow the feedback regulation of ATP phosphoribosyltransferase activity by histidine.
  Evidence for the pathway: by sequence model
Step 2 of 9: Phosphoribosyl-ATP pyrophosphatase, gene hisE (Ajs_0777), UniProt A1W446, EC 3.6.1.31
  1-(5-phospho-beta-D-ribosyl)-ATP + H2O = 1-(5-phospho-beta-D-ribosyl)-5'-AMP + diphosphate + H(+) [RHEA:22828]
  Location: Cytoplasm
  Evidence for the pathway: by sequence model
Step 3 of 9: Phosphoribosyl-AMP cyclohydrolase, gene hisI (Ajs_0776), UniProt A1W445, EC 3.5.4.19
  1-(5-phospho-beta-D-ribosyl)-5'-AMP + H2O = 1-(5-phospho-beta-D-ribosyl)-5-[(5-phospho-beta-D-ribosylamino)methylideneamino]imidazole-4-carboxamide [RHEA:20049]
  Cofactors: Mg(2+), Zn(2+)
  Location: Cytoplasm
  Evidence for the pathway: by sequence model
Step 4 of 9: 1-(5-phosphoribosyl)-5-[(5-phosphoribosylamino)methylideneamino] imidazole-4-carboxamide isomerase, gene hisA (Ajs_0765), UniProt A1W434, EC 5.3.1.16
  1-(5-phospho-beta-D-ribosyl)-5-[(5-phospho-beta-D-ribosylamino)methylideneamino]imidazole-4-carboxamide = 5-[(5-phospho-1-deoxy-D-ribulos-1-ylimino)methylamino]-1-(5-phospho-beta-D-ribosyl)imidazole-4-carboxamide [RHEA:15469]
  Location: Cytoplasm
  Evidence for the pathway: by sequence model
Step 5 of 9: Imidazole glycerol phosphate synthase subunit HisF, gene hisF (Ajs_0775), UniProt A1W444, EC 4.3.2.10
  5-[(5-phospho-1-deoxy-D-ribulos-1-ylimino)methylamino]-1-(5-phospho-beta-D-ribosyl)imidazole-4-carboxamide + L-glutamine = D-erythro-1-(imidazol-4-yl)glycerol 3-phosphate + 5-amino-1-(5-phospho-beta-D-ribosyl)imidazole-4-carboxamide + L-glutamate + H(+) [RHEA:24793]
  Location: Cytoplasm
  Evidence for the pathway: by sequence model
Step 6 of 9: Imidazoleglycerol-phosphate dehydratase, gene hisB (Ajs_0763), UniProt A1W432, EC 4.2.1.19
  D-erythro-1-(imidazol-4-yl)glycerol 3-phosphate = 3-(imidazol-4-yl)-2-oxopropyl phosphate + H2O [RHEA:11040]
  Location: Cytoplasm
  Evidence for the pathway: by sequence model
Step 7 of 9: Histidinol-phosphate aminotransferase, gene hisC (Ajs_0762), UniProt A1W431, EC 2.6.1.9
  L-histidinol phosphate + 2-oxoglutarate = 3-(imidazol-4-yl)-2-oxopropyl phosphate + L-glutamate [RHEA:23744]
  Cofactors: pyridoxal 5'-phosphate
  Evidence for the pathway: by sequence model
